MNXR107432: ATP:farnesyl-diphosphate phosphotransferase

Reaction: (2E,6E)-farnesyl diphosphate + ATP = ADP + (2E,6E)-farnesyl triphosphate
Mass and charge balanced.
EC numbers: 2.7.4.18 (farnesyl-diphosphate kinase)

The same reaction in each source database:
- KEGG R02303 (ATP:farnesyl-diphosphate phosphotransferase): ATP + trans,trans-Farnesyl diphosphate <=> ADP + Farnesyl triphosphate
- MetaCyc FARNESYL-DIPHOSPHATE-KINASE-RXN: (2E,6E)-farnesyl diphosphate + ATP => farnesyl triphosphate + ADP
- Rhea 21544: (2E,6E)-farnesyl diphosphate + ATP = (2E,6E)-farnesyl triphosphate + ADP
- ModelSEED rxn01655 (ATP:farnesyl-diphosphate phosphotransferase; R02303; farnesyl pyrophosphate kinase; farnesyl-diphosphate kinase): ATP + Farnesyldiphosphate = ADP + Farnesyl triphosphate
